# ZNF292 (zinc finger protein 292)

Organism: Homo sapiens
Source: CollecTRI2
Regulator class: DNA-binding transcription factor
Content: signed links from curated resources and from text mining of abstracts (ExTRI2); counts in brackets are statements of an increase or a decrease

Activated targets (4):
- DCTN6 (dynactin subunit 6): ExTRI2; PMID 35125808
- BNIP3 (BCL2 interacting protein 3): ExTRI2; PMID 36426629
- GGH (gamma-glutamyl hydrolase): ExTRI2 (3 up, 0 down); PMID 9554467, 10687855, 10905370, 8625613
- GH1 (growth hormone 1): ExTRI2, SIGNOR, GEREDB (5 up, 0 down); PMID 10687855, 8370519, 16303260, 10585453, 12166626

Repressed targets (1):
- SKP2 (S-phase kinase associated protein 2): ExTRI2 (0 up, 2 down); PMID 35125808
